# AMPK signaling pathway
KEGG reference pathway map04152
Class: Environmental Information Processing > Signal transduction

AMP-activated protein kinase (AMPK) is a serine threonine kinase that is highly conserved through evolution. AMPK system acts as a sensor of cellular energy status. It is activated by increases in the cellular AMP:ATP ratio caused by metabolic stresses that either interfere with ATP production (eg, deprivation for glucose or oxygen) or that accelerate ATP consumption (eg, muscle contraction). Several upstream kinases, including liver kinase B1 (LKB1), calcium/calmodulin kinase kinase-beta (CaMKK beta), and TGF-beta-activated kinase-1 (TAK-1), can activate AMPK by phosphorylating a threonine residue on its catalytic alpha-subunit. Once activated, AMPK leads to a concomitant inhibition of energy-consuming biosynthetic pathways, such as protein, fatty acid and glycogen synthesis, and activation of ATP-producing catabolic pathways, such as fatty acid oxidation and glycolysis.

Interactions and regulation
  Key: -> activation, -| inhibition, => induced expression, =| repressed expression, --- binding, -+- dissociation, ..> indirect effect, -/- lost interaction, ... state change.
  beta-D-Fructose 2,6-bisphosphate -> pfkA
  beta-D-Fructose 2,6-bisphosphate -| FBP
  NR2A1 => G6PC; pckA
  LEP -> LEPR
  MAP3K7 -> PRKAA/PRKAB/PRKAG (phosphorylation)
  PRKAA/PRKAB/PRKAG -| ELAVL1
  PRKAA/PRKAB/PRKAG -> PFKFB1 group (PFKFB1, PFKFB2, PFKFB3, PFKFB4); EEF2K; PPARGC1A; MLYCD; the complex of TSC1 + TSC2 (phosphorylation)
  PRKAA/PRKAB/PRKAG -| CRTC2; GYS; LIPE; HMGCR; ACACB; ACACA; MTOR/RAPTOR/AKT1S1; TBC1D1; CFTR (phosphorylation)
  PRKAA/PRKAB/PRKAG -> CD36 (indirect effect)
  PRKAA/PRKAB/PRKAG -| SREBP1 (indirect effect)
  CRTC2 => pckA; PPARGC1A
  EEF2K -| EEF2
  ELAVL1 -> CCND1; CCNA
  PPARGC1A ... PPARGC1A
  PPARGC1A => SLC2A4
  TBC1D1 -| RAB2A group (RAB2A, RAB8A, RAB10, RAB11B, RAB14)
  RAB2A group -> SLC2A4
  SREBP1 => FASN; ACACA; SCD
  the complex of TSC1 + TSC2 -| RHEB
  RHEB -> MTOR/RAPTOR/AKT1S1
  MTOR/RAPTOR/AKT1S1 -> RPS6KB; NR1C3
  MTOR/RAPTOR/AKT1S1 -| EIF4EBP1; ULK1
  CREB1/CREB3/CREB5 --- CRTC2
  ADIPOQ -> ADIPOR
  ADIPOR -> Calcium cation (indirect effect)
  Calcium cation -> CAMKK2
  CAMKK2 -> PRKAA/PRKAB/PRKAG (phosphorylation)
  ADRA1A -> PRKAA/PRKAB/PRKAG (indirect effect)
  the complex of STRADA/STRADB + CAB39 + STK11 -> PRKAA/PRKAB/PRKAG (phosphorylation)
  NAD+ -> SIRT1
  FOXO1/FOXO3 ... FOXO1/FOXO3
  CIDEA -| PRKAA/PRKAB/PRKAG
  Malonyl-CoA -| CPT1A/CPT1B/CPT1C
  IGF1 -> IGF1R
  IGF1R -> IRS1 group (IRS1, IRS2, IRS3, IRS4)
  IRS1 group -> PIK3CA_B_D/PIK3R1_2_3
  PIK3CA_B_D/PIK3R1_2_3 -> Phosphatidylinositol-3,4,5-trisphosphate
  Phosphatidylinositol-3,4,5-trisphosphate -> PDPK1
  PDPK1 -> AKT (phosphorylation)
  AKT -| the complex of TSC1 + TSC2
  INS -> INSR
  INSR -> IRS1 group

Orthologs on the map
  hydroxymethylglutaryl-CoA reductase (NADPH) (HMGCR, K00021) [EC 1.1.1.34]: human HMGCR; budding yeast HMG2, HMG1
  stearoyl-CoA desaturase (Delta-9 desaturase) (SCD, desC, K00507) [EC 1.14.19.1]: human SCD, SCD5; budding yeast OLE1
  fatty acid synthase, animal type (FASN, K00665) [EC 2.3.1.85]: human FASN
  glycogen synthase (GYS, K00693) [EC 2.4.1.11]: human GYS1, GYS2; budding yeast GSY1, GSY2
  6-phosphofructokinase 1 (pfkA, PFK, K00850) [EC 2.7.1.11]: human PFKL, PFKM, PFKP; budding yeast PFK1, PFK2; E. coli pfkA
  phosphatidylinositol-4,5-bisphosphate 3-kinase catalytic subunit alpha/beta/delta (PIK3CA_B_D, K00922) [EC 2.7.1.153]: human PIK3CA, PIK3CB, PIK3CD, PIK3CG
  glucose-6-phosphatase (G6PC, K01084) [EC 3.1.3.9]: human G6PC1, G6PC2, G6PC3
  6-phosphofructo-2-kinase / fructose-2,6-biphosphatase 3 (PFKFB3, K01103) [EC 2.7.1.105, 3.1.3.46]: human PFKFB1, PFKFB2, PFKFB3, PFKFB4
  malonyl-CoA decarboxylase (MLYCD, K01578) [EC 4.1.1.9]: human MLYCD
  phosphoenolpyruvate carboxykinase (GTP) (pckA, PCK, K01596) [EC 4.1.1.32]: human PCK1, PCK2
  acetyl-CoA carboxylase / biotin carboxylase 2 (ACACB, K01946) [EC 6.4.1.2, 6.3.4.14, 2.1.3.15]: human ACACB
  phosphoinositide-3-kinase regulatory subunit alpha/beta/delta (PIK3R1_2_3, K02649): human P3R3URF-PIK3R3, PIK3R5, PIK3R1, PIK3R2, PIK3R3
  elongation factor 2 (EEF2, K03234): human EEF2; budding yeast EFT2, EFT1
  serine/threonine-protein phosphatase 2A regulatory subunit A (PPP2R1, K03456): human PPP2R1A, PPP2R1B; budding yeast TPD3
  fructose-1,6-bisphosphatase I (FBP, fbp, K03841) [EC 3.1.3.11]: human FBP1, FBP2; budding yeast FBP1; E. coli fbp
  adrenergic receptor alpha-1A (ADRA1A, K04135): human ADRA1A
  serine/threonine-protein phosphatase 2A regulatory subunit B (PPP2R2, K04354): human PPP2R2A, PPP2R2B, PPP2R2C, PPP2R2D; budding yeast CDC55
  serine/threonine-protein phosphatase 2A catalytic subunit (PPP2C, K04382) [EC 3.1.3.16]: human PPP2CA, PPP2CB; budding yeast PPH21, PPH22
  mitogen-activated protein kinase kinase kinase 7 (MAP3K7, TAK1, K04427) [EC 2.7.11.25]: human MAP3K7
  RAC serine/threonine-protein kinase (AKT, K04456) [EC 2.7.11.1]: human AKT3, AKT1, AKT2
  G1/S-specific cyclin-D1 (CCND1, K04503): human CCND1
  insulin (INS, K04526): human INS
  insulin receptor (INSR, CD220, K04527) [EC 2.7.10.1]: human INSR
  ribosomal protein S6 kinase beta (RPS6KB, K04688) [EC 2.7.11.1]: human RPS6KB1, RPS6KB2
  cystic fibrosis transmembrane conductance regulator (CFTR, ABCC7, K05031) [EC 5.6.1.6]: human CFTR
  leptin receptor (LEPR, CD295, K05062): human LEPR
  insulin-like growth factor 1 receptor (IGF1R, CD221, K05087) [EC 2.7.10.1]: human IGF1R
  leptin (LEP, K05424): human LEP
  insulin-like growth factor 1 (IGF1, K05459): human IGF1
  cyclic AMP-responsive element-binding protein 1 (CREB1, K05870): human CREB1
  CD36 antigen (CD36, K06259): human CD36
  3-phosphoinositide dependent protein kinase-1 (PDPK1, K06276) [EC 2.7.11.1]: human PDPK1; budding yeast PKH3, PKH1, PKH2
  cyclin-A (CCNA, K06627): human CCNA2, CCNA1
  insulin receptor substrate 2 (IRS2, K07187): human IRS2
  hormone-sensitive lipase (LIPE, HSL, K07188) [EC 3.1.1.79]: human LIPE
  MFS transporter, SP family, solute carrier family 2 (facilitated glucose transporter), member 4 (SLC2A4, GLUT4, K07191): human SLC2A4
  sterol regulatory element-binding transcription factor 1 (SREBP1, SREBF1, K07197): human SREBF1
  5'-AMP-activated protein kinase, catalytic alpha subunit (PRKAA, AMPK, K07198) [EC 2.7.11.31]: human PRKAA1, PRKAA2
  5'-AMP-activated protein kinase, regulatory beta subunit (PRKAB, K07199): human PRKAB1, PRKAB2
  5'-AMP-activated protein kinase, regulatory gamma subunit (PRKAG, K07200): human PRKAG2, PRKAG3, PRKAG1; budding yeast SNF4
  forkhead box protein O1 (FOXO1, K07201): human FOXO1
  alpha peroxisome proliferator-activated receptor gamma coactivator 1-alpha (PPARGC1A, PGC1A, K07202): human PPARGC1A
  serine/threonine-protein kinase mTOR (MTOR, FRAP, K07203) [EC 2.7.11.1]: human MTOR; budding yeast TOR1, TOR2
  regulatory associated protein of mTOR (RAPTOR, K07204): human RPTOR; budding yeast KOG1
  eukaryotic translation initiation factor 4E binding protein 1 (EIF4EBP1, K07205): human EIF4EBP1
  tuberous sclerosis 1 (TSC1, K07206): human TSC1
  tuberous sclerosis 2 (TSC2, K07207): human TSC2
  Ras homolog enriched in brain (RHEB, K07208): human RHEB; budding yeast RHB1
  hepatocyte nuclear factor 4-alpha (NR2A1, HNF4A, K07292): human HNF4A
  adiponectin (ADIPOQ, ACDC, K07296): human ADIPOQ
  adiponectin receptor (ADIPOR, PAQR1, K07297): human ADIPOR1, ADIPOR2; budding yeast IZH1, IZH3, IZH2, IZH4
  serine/threonine-protein kinase 11 (STK11, LKB1, K07298) [EC 2.7.11.1]: human STK11
  calcium/calmodulin-dependent protein kinase kinase 2 (CAMKK2, K07359) [EC 2.7.11.17]: human CAMKK2
  Ras-related protein Rab-2A (RAB2A, K07877): human RAB2A
  Ras-related protein Rab-14 (RAB14, K07881): human RAB14
  Ras-related protein Rab-8A (RAB8A, MEL, K07901): human RAB8A; budding yeast SEC4
  Ras-related protein Rab-10 (RAB10, K07903): human RAB10
  Ras-related protein Rab-11B (RAB11B, K07905): human RAB11B; budding yeast YPT31, YPT32
  STE20-related kinase adapter protein alpha (STRADA, LYK5, K08271): human STRADA
  calcium binding protein 39 (CAB39, MO25, K08272): human CAB39, CAB39L; budding yeast HYM1
  elongation factor 2 kinase (EEF2K, K08292) [EC 2.7.11.20]: human EEF2K
  peroxisome proliferator-activated receptor gamma (NR1C3, PPARG, K08530): human PPARG
  carnitine O-palmitoyltransferase 1, liver isoform (CPT1A, K08765) [EC 2.3.1.21]: human CPT1C, CPT1A, CPT1B
  cyclic AMP-responsive element-binding protein 5 (CREB5, CREBPA, K09047): human CREB5
  cyclic AMP-responsive element-binding protein 3 (CREB3, K09048): human CREB3, CREB3L4, CREB3L2, CREB3L3, CREB3L1
  forkhead box protein O3 (FOXO3, K09408): human FOXO3
  acetyl-CoA carboxylase / biotin carboxylase 1 (ACACA, K11262) [EC 6.4.1.2, 6.3.4.14, 2.1.3.15]: human ACACA, ACACB; budding yeast HFA1, ACC1
  NAD-dependent protein deacetylase sirtuin 1 (SIRT1, SIR2L1, K11411) [EC 2.3.1.286]: human SIRT1
  serine/threonine-protein phosphatase 2A regulatory subunit B'' (PPP2R3, K11583): human PPP2R3B, PPP2R3C, PPP2R3A
  serine/threonine-protein phosphatase 2A regulatory subunit B' (PPP2R5, K11584): human PPP2R5A, PPP2R5B, PPP2R5C, PPP2R5D, PPP2R5E; budding yeast RTS1
  ELAV-like protein 1 (ELAVL1, HUR, K13088): human ELAVL1
  insulin receptor substrate 1 (IRS1, K16172): human IRS1
  proline-rich AKT1 substrate 1 (AKT1S1, PRAS40, K16184): human AKT1S1
  CREB-regulated transcription coactivator 2 (CRTC2, TORC2, K16333): human CRTC2
  insulin receptor substrate 3 (IRS3, K17445)
  insulin receptor substrate 4 (IRS4, K17446): human IRS4
  STE20-related kinase adapter protein beta (STRADB, K17532): human STRADB
  TBC1 domain family member 1 (TBC1D1, K18341): human TBC1D1
  6-phosphofructo-2-kinase / fructose-2,6-biphosphatase 1 (PFKFB1, K19028) [EC 2.7.1.105, 3.1.3.46]: human PFKFB1
  6-phosphofructo-2-kinase / fructose-2,6-biphosphatase 2 (PFKFB2, K19029) [EC 2.7.1.105, 3.1.3.46]: human PFKFB2; budding yeast FBP26
  6-phosphofructo-2-kinase / fructose-2,6-biphosphatase 4 (PFKFB4, K19030) [EC 2.7.1.105, 3.1.3.46]: human PFKFB4; budding yeast YLR345W
  carnitine O-palmitoyltransferase 1, muscle isoform (CPT1B, K19523) [EC 2.3.1.21]: human CPT1B
  carnitine O-palmitoyltransferase 1, brain isoform (CPT1C, K19524) [EC 2.3.1.21]: human CPT1C
  serine/threonine-protein kinase ULK1 (ULK1, K21357) [EC 2.7.11.1]: human ULK1
  cell death activator CIDE-A (CIDEA, K25893): human CIDEA

Compounds
  NAD+ (C00003)
  ADP (C00008)
  AMP (C00020)
  Pyruvate (C00022)
  Acetyl-CoA (C00024)
  D-Glucose (C00031)
  Acyl-CoA (C00040)
  Calcium cation (C00076)
  Malonyl-CoA (C00083)
  D-Fructose 6-phosphate (C00085)
  Fatty acid (C00162)
  D-Fructose 1,6-bisphosphate (C00354)
  Quercetin (C00389)
  beta-D-Fructose 2,6-bisphosphate (C00665)
  alpha-D-Glucose 6-phosphate (C00668)
  Cl- (C00698)
  Berberine (C00757)
  beta-D-Glucose 6-phosphate (C01172)
  1-(5'-Phosphoribosyl)-5-amino-4-imidazolecarboxamide (C04677)
  Phosphatidylinositol-3,4,5-trisphosphate (C05981)
  Metformin (C07151)
  Epigallocatechin gallate (C09731)

Related pathways
  Glycolysis / Gluconeogenesis (map00010)
  Fatty acid biosynthesis (map00061)
  Starch and sucrose metabolism (map00500)
  Biosynthesis of unsaturated fatty acids (map01040)
  Cell cycle (map04110)
  Autophagy - animal (map04140)
  mTOR signaling pathway (map04150)
  PI3K-Akt signaling pathway (map04151)
  Insulin signaling pathway (map04910)
  Adipocytokine signaling pathway (map04920)

Cross-references
  GO: 2000479

References
  Steinberg GR and Kemp BE. AMPK in Health and Disease. Physiol Rev 89:1025-78 (2009) doi:10.1152/physrev.00011.2008
  Hardie DG. The AMP-activated protein kinase pathway--new players upstream and downstream. J Cell Sci 117:5479-87 (2004) doi:10.1242/jcs.01540
  Russo GL et al. AMP-activated protein kinase: a target for old drugs against diabetes and cancer. Biochem Pharmacol 86:339-50 (2013) doi:10.1016/j.bcp.2013.05.023
  Ronnett GV et al. AMPK in the brain: its roles in energy balance and neuroprotection. J Neurochem 109 Suppl 1:17-23 (2009) doi:10.1111/j.1471-4159.2009.05916.x
  Li J and McCullough LD. Effects of AMP-activated protein kinase in cerebral ischemia. J Cereb Blood Flow Metab 30:480-92 (2010) doi:10.1038/jcbfm.2009.255
  Sanchez AM et al. The role of AMP-activated protein kinase in the coordination of skeletal muscle turnover and energy homeostasis. Am J Physiol Cell Physiol 303:C475-85 (2012) doi:10.1152/ajpcell.00125.2012
  Viollet B et al. Activation of AMP-activated protein kinase in the liver: a new strategy for the management of metabolic hepatic disorders. J Physiol 574:41-53 (2006) doi:10.1113/jphysiol.2006.108506
  Shackelford DB and Shaw RJ. The LKB1-AMPK pathway: metabolism and growth control in tumour suppression. Nat Rev Cancer 9:563-75 (2009) doi:10.1038/nrc2676
  Chung JH et al. Resveratrol as a calorie restriction mimetic: therapeutic implications. Trends Cell Biol 22:546-54 (2012) doi:10.1016/j.tcb.2012.07.004
  Iwabu M et al. Adiponectin and AdipoR1 regulate PGC-1alpha and mitochondria by Ca(2+) and AMPK/SIRT1. Nature 464:1313-9 (2010) doi:10.1038/nature08991
  Towler MC and Hardie DG. AMP-activated protein kinase in metabolic control and insulin signaling. Circ Res 100:328-41 (2007) doi:10.1161/01.RES.0000256090.42690.05
  Richter EA and Hargreaves M. Exercise, GLUT4, and skeletal muscle glucose uptake. Physiol Rev 93:993-1017 (2013) doi:10.1152/physrev.00038.2012
  Kahn BB et al. AMP-activated protein kinase: ancient energy gauge provides clues to modern understanding of metabolism. Cell Metab 1:15-25 (2005) doi:10.1016/j.cmet.2004.12.003
  Minokoshi Y et al. Regulatory role of leptin in glucose and lipid metabolism in skeletal muscle. Indian J Endocrinol Metab 16:S562-8 (2012) doi:10.4103/2230-8210.105573
  Guggino WB and Stanton BA. New insights into cystic fibrosis: molecular switches that regulate CFTR. Nat Rev Mol Cell Biol 7:426-36 (2006) doi:10.1038/nrm1949
  Cheng A and Saltiel AR. More TORC for the gluconeogenic engine. Bioessays 28:231-4 (2006) doi:10.1002/bies.20375
  Herrero-Martin G et al. TAK1 activates AMPK-dependent cytoprotective autophagy in TRAIL-treated epithelial cells. EMBO J 28:677-85 (2009) doi:10.1038/emboj.2009.8
  Morris DL and Rui L. Recent advances in understanding leptin signaling and leptin resistance. Am J Physiol Endocrinol Metab 297:E1247-59 (2009) doi:10.1152/ajpendo.00274.2009
  Minokoshi Y et al. Role of hypothalamic AMP-kinase in food intake regulation. Nutrition 24:786-90 (2008) doi:10.1016/j.nut.2008.06.002
  Miyamoto L et al. Leptin activates hepatic 5'-AMP-activated protein kinase through sympathetic nervous system and alpha1-adrenergic receptor: a potential mechanism for improvement of fatty liver in lipodystrophy by leptin. J Biol Chem 287:40441-7 (2012) doi:10.1074/jbc.M112.384545
  PubMed ids linked to this entry: 15509864, 16054041, 16479585, 16644802, 16723978, 17307971, 18725075, 19197243, 19393004, 19584320, 19629071, 19724019, 20010958, 20357764, 22700795, 22885100, 23024365, 23565491, 23747347, 23899560
